MNXR173512: D-galactose:NADP+ 1-oxidoreductase

Reaction: D-Galactonolactone (MNXM11273) + NADPH (MNXM738702) = beta-D-galactose (MNXM112) + NADP(+) (MNXM5)
Not balanced or not checked.
EC numbers: 1.1.1.120 (galactose 1-dehydrogenase (NADP(+)))

The same reaction in each source database:
- ModelSEED rxn15654 (D-galactose:NADP+ 1-oxidoreductase; R07132): NADP + beta D-Galactose = NADPH + H+ + D-Galactonolactone
